Organism: Drosophila melanogaster

Ligands in cell-cell communication lists:
- Acer (Angiotensin-converting enzyme-related protein): listed by FlyPhoneDB2; other; moderate rank; prediction
- Ance (Angiotensin-converting enzyme): listed by FlyPhoneDB2; other; moderate rank; prediction
- AstC: listed by FlyPhoneDB2; other; high rank; annotation
- Galphai (G protein alpha i subunit): listed by FlyPhoneDB2; other; moderate rank; prediction
- Irc: listed by FlyPhoneDB2; other; moderate rank; prediction

Receptor: AstC-R1